Organism: Rhinoceros unicornis (Greater Indian rhinoceros)

Member: Cytochrome c oxidase subunit 1, gene MT-CO1, UniProt Q96062, EC 7.1.1.9
  4 Fe(II)-[cytochrome c] + O2 + 8 H(+)(in) => 4 Fe(III)-[cytochrome c] + 2 H2O + 4 H(+)(out) [RHEA:11436]
  Cofactors: heme, Cu cation
  Location: Mitochondrion inner membrane; Multi-pass membrane protein
  Function: Component of the cytochrome c oxidase, the last enzyme in the mitochondrial electron transport chain which drives oxidative phosphorylation. The respiratory chain contains 3 multisubunit complexes succinate dehydrogenase (complex II, CII), ubiquinol-cytochrome c oxidoreductase (cytochrome b-c1 complex, complex III, CIII) and cytochrome c oxidase (complex IV, CIV), that cooperate to transfer electrons derived from NADH and succinate to molecular oxygen, creating an electrochemical gradient over the inner membrane that drives transmembrane transport and the ATP synthase. Cytochrome c oxidase is the component of the respiratory chain that catalyzes the reduction of oxygen to water. Electrons originating from reduced cytochrome c in the intermembrane space (IMS) are transferred via the dinuclear copper A center (CU(A)) of subunit 2 and heme A of subunit 1 to the active site in subunit 1, a binuclear center (BNC) formed by heme A3 and copper B (CU(B)). The BNC reduces molecular oxygen to 2 water molecules using 4 electrons from cytochrome c in the IMS and 4 protons from the mitochondrial matrix.
  Evidence for the pathway: by similarity

Pathway: oxidative phosphorylation (energy metabolism) in Rhinoceros unicornis (Greater Indian rhinoceros).
